(2S)-2-amino-3-[(3Z)-indol-3-ylidene]propanoate (cpd47729) in ModelSEED biochemistry

formula C11H10N2O2, charge 0, mass 202.212; SMILES [NH3+][C@@H](/C=C1\C=Nc2ccccc21)C(=O)[O-]; InChIKey CERXCCQRYJKSFH-IWGCBNPKSA-N

MetaCyc CPD-23660

Formed in:
- O2 + L-Tryptophan => H2O2 + (2S)-2-amino-3-[(3Z)-indol-3-ylidene]propanoate (rxn57170)
Consumed in:
- H2O + (2S)-2-amino-3-[(3Z)-indol-3-ylidene]propanoate <=> (3R)-3-hydroxy-L-tryptophan (rxn59969)